Pathway figure: Metabolic Regulation in Pluripotent Stem Cells during Reprogramming and Self-Renewal
Paper: Metabolic Regulation in Pluripotent Stem Cells during Reprogramming and Self-Renewal. Jin Zhang, et al. Cell Stem Cell. ;11(5):589-595. PMC3492890, F2

Caption: Glucose enters glycolysis (orange panel) and is metabolized to lactate. The expression and activity of glycolytic regulating enzymes are controlled by mTOR and PI3K signaling pathways (crosstalk). Reprogramming factors c-MYC and LIN28 promote glucose metabolism and c-MYC also suppresses respiration (crosstalk). Alternatively, pyruvate can be converted into two molecules of acetyl-CoA and enter the TCA cycle. Acetyl-CoA can traffic to the nucleus as a substrate for acetyltransferase enzymes (crosstalk). TCA cycle intermediates can be siphoned into amino acid or lipid biosynthesis pathways, or can participate in the control of gene expression. For example, α-ketoglutarate (α-KG) is a cofactor for Jumonji-domain containing histone demethylases (crosstalk). Methionine adenosyltransferase, an enzyme in amino acid biosynthesis, also converts methionine and ATP into S-adenosylmethionine (SAM) for DNA methyltransferases and other transmethylation reactions (crosstalk). The NAD+/NADH ratio reflects cellular redox state and regulates deacetylase enzymes, such as the Sirtuins (crosstalk). Reactive oxygen species (ROS) are required for lineage-specific differentiation and are regulated by the p38 MAPK stress signaling pathway (crosstalk). Lipid biosynthesis supports membrane formation but also provides signaling molecules including arachidonic acid (AA) and docosahexanoic acid (DHA) (crosstalk). Altogether, metabolites, the redox environment, and metabolism-regulated signaling cascades communicate with the nucleus (grey panel) to directly impact chromatin structure and gene expression programs that may control PSC self-renewal, differentiation, and reprogramming. (Blue buttons indicate nucleus and signaling control of metabolic pathways; orange buttons indicate metabolic pathways that influence gene expression changes within the nucleus.)
